# References for The Maurocalcine (MaCa) Family (TC 8.B.16)

Dutertre, S., A.H. Jin, Q. Kaas, A. Jones, P.F. Alewood, and R.J. Lewis. (2013). Deep venomics reveals the mechanism for expanded peptide diversity in cone snail venom. Mol. Cell Proteomics 12: 312-329.
Fainzilber, M., T. Nakamura, J.C. Lodder, E. Zlotkin, K.S. Kits, and A.L. Burlingame. (1998). γ-Conotoxin-PnVIIA, a γ-carboxyglutamate-containing peptide agonist of neuronal pacemaker cation currents. Biochemistry 37: 1470-1477.
Fajloun, Z., R. Kharrat, L. Chen, C. Lecomte, E. Di Luccio, D. Bichet, M. El Ayeb, H. Rochat, P.D. Allen, I.N. Pessah, M. De Waard, and J.M. Sabatier. (2000). Chemical synthesis and characterization of maurocalcine, a scorpion toxin that activates Ca2+ release channel/ryanodine receptors. FEBS Lett. 469: 179-185.
Haji-Ghassemi, O., Y.S. Chen, K. Woll, G.B. Gurrola, C.R. Valdivia, W. Cai, S. Li, H.H. Valdivia, and F. Van Petegem. (2023). Cryo-EM analysis of scorpion toxin binding to Ryanodine Receptors reveals subconductance that is abolished by PKA phosphorylation. Sci Adv 9: eadf4936.
Mabrouk, K., N. Ram, S. Boisseau, F. Strappazzon, A. Rehaim, R. Sadoul, H. Darbon, M. Ronjat, and M. De Waard. (2007). Critical amino acid residues of maurocalcine involved in pharmacology, lipid interaction and cell penetration. Biochim. Biophys. Acta. 1768: 2528-2540.
Robinson, S.D. and R.S. Norton. (2014). Conotoxin gene superfamilies. Mar Drugs 12: 6058-6101.
Schwartz, E.F., E.M. Capes, E. Diego-García, F.Z. Zamudio, O. Fuentes, L.D. Possani, and H.H. Valdivia. (2009). Characterization of hadrucalcin, a peptide from Hadrurus gertschi scorpion venom with pharmacological activity on ryanodine receptors. Br J Pharmacol 157: 392-403.
Xiao, L., G.B. Gurrola, J. Zhang, C.R. Valdivia, M. SanMartin, F.Z. Zamudio, L. Zhang, L.D. Possani, and H.H. Valdivia. (2016). Structure-function relationships of peptides forming the calcin family of ryanodine receptor ligands. J Gen Physiol 147: 375-394.